G13096 + UDP-D-xylose <=> G13097 + UDP
KEGG reaction R12297

Equation:
G13096 + UDP-D-xylose <=> G13097 + UDP

Pathways:
  Mannose type O-glycan biosynthesis (map00515)
  Metabolic pathways (map01100)

Modules:
  O-glycan biosynthesis, mannose type (core M3) (M00872)

Enzymes:
  (EC 2.4.2.-)

Orthologs:
  glycosyltransferase-like protein LARGE (LARGE, K09668): human LARGE2, LARGE1

Cross-references:
  RHEA: 57339
